EC 3.1.3.25: inositol-phosphate phosphatase (BRENDA) (part 2 of 4)
Reaction: myo-inositol phosphate + H2O = myo-inositol + phosphate

Chen, L.; Roberts, M.F. Overexpression, purification, and analysis of complementation behavior of E. coli SuhB protein: Comparison with bacterial and archaeal inositol monophosphatases (2000), Biochemistry, 39, 4145-4153.
Organisms: Archaeoglobus fulgidus, Escherichia coli, Methanocaldococcus jannaschii, Thermotoga maritima
Natural substrates and products: myo-inositol 1-phosphate + H2O -> myo-inositol + phosphate [Methanocaldococcus jannaschii, Archaeoglobus fulgidus, Thermotoga maritima]; myo-inositol 1-phosphate + H2O -> myo-inositol + phosphate (very low concentration of inositol compounds) [Escherichia coli]
Substrates and products: 2'-AMP + H2O -> adenosine + phosphate [Escherichia coli]; glycerol 2-phosphate + H2O -> glycerol + phosphate [Escherichia coli]; no activity with 4-nitrophenyl phosphate, 5'-AMP, NAD+, glucose 1-phosphate and glucose 6-phosphate [Escherichia coli]; myo-inositol 1-phosphate + H2O -> myo-inositol + phosphate (D- and L-isomer, 2.5-fold higher activity with D-isomer) [Escherichia coli]
Metals and ions: Co2+ (partial activation) [Escherichia coli]; Fe2+ (very weak activation) [Escherichia coli]; Li+ (very potent inhibitor) [Escherichia coli]; Mg2+ (required, highest activity with 6 mM Mg2+) [Escherichia coli]; Mn2+ (partial activation) [Escherichia coli]; Ni2+ (partial activation) [Escherichia coli]; Zn2+ (very weak activation) [Escherichia coli]
Inhibitors (-): Li+ [Escherichia coli]
KM: 0.064 mM for myo-inositol 1-phosphate (pH 8.0, 37°C) [Escherichia coli]; 0.079 mM for L-inositol 1-phosphate (pH 8.0, 37°C) [Escherichia coli]
Specific activity: 3.3 µmol/min/mg (purified enzyme, pH 8.0, 37°C) [Escherichia coli]
Variants: D87N (complete inactivation, resulting enzyme is still able to complement inositol monophosphatase deficiency in Escherichia coli CG1307) [Escherichia coli]
Subunits: monomer (SDS-PAGE and gel filtration) [Escherichia coli]
Molecular weight: 29200 Da (calculated from amino acid sequence) [Escherichia coli]; 30500 Da (gel filtration at low ionic strength) [Escherichia coli]; 32000 Da (SDS-PAGE) [Escherichia coli]; 39000 Da (gel filtration in the presence of 250 mM KCl) [Escherichia coli]
Temperature optimum: 80 °C [Escherichia coli]
Temperature range: 40-100 °C [Escherichia coli]
Thermal stability: 70 °C (10% of activity lost within 5 min) [Escherichia coli]
Cloning: expressed in Eschericha coli inositol monophosphatase deficient strain CG1307, can not complement effects of inositol monophosphatase deficiency [Methanocaldococcus jannaschii, Archaeoglobus fulgidus, Thermotoga maritima]; expressed in Eschericha coli inositol monophosphatase deficient strain CG1307, complements effects of inositol monophosphatase deficiency, expressed in Escherichia coli BL21-(DE3)pLsyS [Escherichia coli]
Purification: high yield purification of recombinant protein from Escherichia coli BL21-(DE3)pLsyS [Escherichia coli]

Johnson, K.A.; Chen, L.; Yang, H.; Roberts, M.F.; Stec, B. Crystal structure and catalytic mechanism of the MJ0109 gene product: A bifunctional enzyme with inositol monophosphatase and fructose 1,6-bisphosphatase activities (2001), Biochemistry, 40, 618-630.
Organisms: Methanocaldococcus jannaschii, Methanocaldococcus jannaschii DSM 2661
Protein: suhB (Q57573) (strain MJ109) [Methanocaldococcus jannaschii, Methanocaldococcus jannaschii DSM 2661]
Natural substrates and products: myo-inositol 1-phosphate + H2O -> myo-inositol + phosphate (does not contain inositol-containing lipids, involved in biosynthesis of di-myo-inositol-1,1'-phosphate, that serves as osmolyte in hypertermophilic archea) [Methanocaldococcus jannaschii]
Substrates and products: 2'-AMP + H2O -> adenosine + phosphate (600% of the rate with inositol 1-phosphate) [Methanocaldococcus jannaschii, Methanocaldococcus jannaschii DSM 2661]; 4-nitrophenyl phosphate + H2O -> 4-nitrophenol + phosphate (very effective substrate) [Methanocaldococcus jannaschii, Methanocaldococcus jannaschii DSM 2661]; alpha-D-glucose 1-phosphate + H2O -> alpha-D-glucose + phosphate [Methanocaldococcus jannaschii, Methanocaldococcus jannaschii DSM 2661]; D-fructose 1,6-bisphosphate + H2O -> D-fructose 6-phosphate + phosphate (very effective substrate) [Methanocaldococcus jannaschii]; D-fructose 2,6-bisphosphate + H2O -> D-fructose 6-phosphate + phosphate (16% of the rate with inositol 1-phosphate) [Methanocaldococcus jannaschii]; glycerol 2-phosphate + H2O -> glycerol + phosphate [Methanocaldococcus jannaschii, Methanocaldococcus jannaschii DSM 2661]; D-glucose 6-phosphate, D-fructose 6-phosphate, 5'-AMP and NAD+ are not hydrolyzed [Methanocaldococcus jannaschii, Methanocaldococcus jannaschii DSM 2661]; myo-inositol 1-phosphate + H2O -> myo-inositol + phosphate [Methanocaldococcus jannaschii]; myo-inositol 2-phosphate + H2O -> myo-inositol + phosphate (15% of the rate with inositol 1-phosphate) [Methanocaldococcus jannaschii]
Metals and ions: Ca2+ (two ions bound per subunit) [Methanocaldococcus jannaschii]; Mn2+ (three ions bound per subunit) [Methanocaldococcus jannaschii]; Zn2+ (three ions bound per subunit) [Methanocaldococcus jannaschii]
Inhibitors (-): Ca2+ [Methanocaldococcus jannaschii]; Li+ (poor inhibition) [Methanocaldococcus jannaschii]; Zn2+ [Methanocaldococcus jannaschii]
Subunits: dimer (crystal structure analysis) [Methanocaldococcus jannaschii]
Crystal structure: hanging drop vapor diffusion method, in presence of Ca2+, Zn2+ and substrate or product [Methanocaldococcus jannaschii]
Cloning: expressed in Escherichia coli [Methanocaldococcus jannaschii]
Purification: recombinant protein from Escherichia coli [Methanocaldococcus jannaschii]
Names used: archeal enzyme displays inositol monophosphatase as well as fructose 1,6-bisphosphatase activity [Methanocaldococcus jannaschii]

Nigou, J.; Dover, L.G.; Besra, G.S. Purification and biochemical characterization of Mycobacterium tuberculosis SuhB, an inositol monophosphatase involved in inositol biosynthesis (2002), Biochemistry, 41, 4392-4398.
Organisms: Mycobacterium tuberculosis
Natural substrates and products: myo-inositol 1-phosphate + H2O -> myo-inositol + phosphate (synthesis of myo-inositol, that is a key substrate for synthesis of phosphatidylinositol)
Substrates and products: 2'-AMP + H2O -> adenosine + phosphate; glucitol 6-phosphate + H2O -> glucitol + phosphate; glycerol 2-phosphate + H2O -> glycerol + phosphate; mannitol 1-phosphate + H2O -> mannitol + phosphate; myo-inositol 1-phosphate + H2O -> myo-inositol + phosphate; myo-inositol 2-phosphate + H2O -> myo-inositol + phosphate
Metals and ions: Co2+ (30% of the activity with Mg2+); Fe2+ (30% of the activity with Mg2+); Mg2+ (required, highest activity 6-100 mM Mg2+, inhibitory above 100 mM); Mn2+ (13% of the activity with Mn2+)
Inhibitors (-): Be2+ (50% inhibition at 0.09 mM); Ca2+ (50% inhibition at 0.4 mM); Co2+ (50% inhibition at 0.7 mM); Cr2+ (50% inhibition at 3 mM); Cu2+ (50% inhibition at 1 mM); Li+ (50% inhibition at 0.9 mM); Mn2+ (50% inhibition at 0.8 mM); Ni2+ (50% inhibition at 30 mM); Zn2+ (50% inhibition at 0.005 mM)
KM: 0.177 mM for myo-inositol 1-phosphate (pH 8.5, 37°C)
kcat: 3.6 s-1 for myo-inositol 1-phosphate (pH 8.5, 37°C)
Variants: D104N (activity almost completely abolished); D107N (activity almost completely abolished); D235N (activity almost completely abolished); E83D (activity almost completely abolished); L81A (10fold more resistant towards Li+ inhibition compared to wild type enzyme); W234L (activity almost completely abolished)
Subunits: trimer (3 * 36000, SDs-PAGE)
Molecular weight: 30000 Da (calculated from amino acid sequence); 36000 Da (3 * 36000, SDs-PAGE); 93000 Da (native PAGE)
pH optimum: 8.5
Temperature optimum: 80 °C
Temperature range: 40-100 °C
Thermal stability: 70 °C (50% of activity lost within 1 min, Mg2+ stabilizes activity for short periods)
Cloning: expressed in Escherichia coli
Purification: recombinant protein from Escherichia coli using His-tag

Berggard, T.; Szczepankiewicz, O.; Thulin, E.; Linse, S. Myo-inositol monophosphatase is an activated target of calbindin D28k (2002), J. Biol. Chem., 277, 41954-41959.
Organisms: Bos taurus
Natural substrates and products: myo-inositol 1-phosphate + H2O -> myo-inositol + phosphate (involved in phosphatidylinositol signaling pathway)
Substrates and products: myo-inositol 1-phosphate + H2O -> myo-inositol + phosphate
Activators (+): calbindin (apo and Ca2+-bound form, strong activation, Kd: approximately 0.001 mM, at pH 6 very low activity in the absence of calbindin, almost no activity lost in the presence of calbindin compared to activity at pH 7)
Source tissue: brain

Fauroux, C.M.J.; Lee, M.; Cullis, P.M.; Douglas, K.T.; Gore, M.G.; Freeman, S. Stereochemistry at phosphorus of the reaction catalyzed by myo-inositol monophosphatase (2002), J. Med. Chem., 45, 1363-1373.
Organisms: Bos taurus
Natural substrates and products: myo-inositol 1-phosphate + H2O -> myo-inositol + phosphate
Substrates and products: inositol 1,3-thiophosphate + H2O -> ?; myo-inositol 1,3-thiophosphate + H2O -> ? (reaction 3times slower than reaction with inositol 1-phosphate); myo-inositol 1-phosphate + H2O -> myo-inositol + phosphate (product: inversion of phosphate configuration); myo-inositol 3-phosphate + H2O -> myo-inositol + phosphate (product: inversion of phosphate configuration)
Metals and ions: Mg2+ (two molecules bound per subunit)
Inhibitors (-): phosphate (product inhibition, competitive); phosphosulfate
Ki: 0.5 mM for phosphosulfate (pH 6.5 and pH 9.0)
KM: 0.11 mM for inositol 3-phosphate (pH 9.0, 25°C); 0.21 mM for inositol 1,3-thiophosphate (pH 9.0, 25°C)
kcat: 0.19 s-1 for inositol 1,3-thiophosphate (pH 9.0, 25°C); 0.48 s-1 for inositol 3-phosphate (pH 9.0, 25°C)
Source tissue: brain
Subunits: dimer (homodimer)
Molecular weight: 29920 Da (ESI-MS)
pH range: 7-9 (no significant changes in activity)

Bahn, J.H.; Kim, A.Y.; Jang, S.H.; Lee, B.R.; Ahn, J.Y.; Joo, H.M.; Kang, T.C.; Won, M.H.; Kwon, H.Y.; Kang, J.H.; Kwon, O.S.; Kim, H.B.; Cho, S.W.; Lee, K.S.; Park, J.; Choi, S.Y. Production of monoclonal antibodies and immunohistochemical studies of brain myo-inositol monophosphate phosphatase (2002), Mol. Cell, 13, 21-27.
Organisms: Sus scrofa
Natural substrates and products: myo-inositol 1-phosphate + H2O -> myo-inositol + phosphate (regulation of phosphatidylinositol signaling pathway)
Substrates and products: myo-inositol 1-phosphate + H2O -> myo-inositol + phosphate (acts on D- and L-isomer)
Inhibitors (-): monoclonal antibody [DV1] (one of five antibodies was found to inhibit the enzyme activity)
Source tissue: brain
Molecular weight: 29000 Da (SDS-PAGE)

Murray, M.; Greenberg, M.L. Expression of yeast INM1 encoding inositol monophosphatase is regulated by inositol, carbon source and growth stage and is decreased by lithium and valproate (2000), Mol. Microbiol., 36, 651-661.
Organisms: Saccharomyces cerevisiae
Natural substrates and products: myo-inositol 1-phosphate + H2O -> myo-inositol + phosphate (de novo biosynthesis of inositol, involved in phosphoinositide signaling pathway)
Substrates and products: no activity with glucose 6-phosphate and 5'-AMP; myo-inositol 1,4-bisphosphate + H2O -> ?; myo-inositol 1-phosphate + H2O -> myo-inositol + phosphate (D- and L-isomer serve as substrate)
Activators (+): expression is increased in the presence of inositol
Inhibitors (-): Li+; Li+, glycerol and glucose in the culture medium depresses enzyme expression, no inhibition with valproate
Molecular weight: 31800 Da (calculated from amino acid sequence); 32000 Da (SDS-PAGE)
Cloning: expression in Escherichia coli
Purification: recombinant protein from Escherichia coli

Stec, B.; Yang, H.; Johnson, K.A.; Chen, L.; Roberts, M.F. MJ0109 is an enzyme that is both an inositol monophosphatase and the 'missing' archaeal fructose-1,6-bisphosphatase (2000), Nat. Struct. Biol., 7, 1046-1050.
Organisms: Archaeoglobus fulgidus, Archaeoglobus fulgidus AF2372, Escherichia coli, Thermotoga maritima, Thermotoga maritima TM1415, Methanocaldococcus jannaschii
Protein: suhB (Q57573) [Methanocaldococcus jannaschii]
Natural substrates and products: D-fructose 1,6-bisphosphate + H2O -> D-fructose 6-phosphate + phosphate (very effective substrate) [Archaeoglobus fulgidus, Thermotoga maritima, Methanocaldococcus jannaschii, Thermotoga maritima TM1415, Archaeoglobus fulgidus AF2372]; myo-inositol 1-phosphate + H2O -> myo-inositol + phosphate [Escherichia coli]; myo-inositol 1-phosphate + H2O -> myo-inositol + phosphate (organism do not contain lipids with inositol head group, involved in the response to thermal stress) [Archaeoglobus fulgidus, Thermotoga maritima, Methanocaldococcus jannaschii]
Substrates and products: 2'-AMP + H2O -> adenosine + phosphate (600% of the rate with inositol 1-phosphate) [Methanocaldococcus jannaschii]; 4-nitrophenyl phosphate + H2O -> 4-nitrophenol + phosphate (very effective substrate) [Archaeoglobus fulgidus, Thermotoga maritima, Methanocaldococcus jannaschii, Thermotoga maritima TM1415, Archaeoglobus fulgidus AF2372]; alpha-D-glucose 1-phosphate + H2O -> alpha-D-glucose + phosphate [Archaeoglobus fulgidus, Thermotoga maritima, Methanocaldococcus jannaschii, Thermotoga maritima TM1415, Archaeoglobus fulgidus AF2372]; D-fructose 2,6-bisphosphate + H2O -> D-fructose 6-phosphate + phosphate (16% of the rate with inositol 1-phosphate) [Methanocaldococcus jannaschii]; glycerol 2-phosphate + H2O -> glycerol + phosphate [Methanocaldococcus jannaschii]; archeal enzyme displays inositol monophosphatase as well as fructose 1,6-bisphosphatase activity [Archaeoglobus fulgidus, Thermotoga maritima, Thermotoga maritima TM1415, Archaeoglobus fulgidus AF2372]; D-glucose 6-phosphate, D-fructose 6-phosphate, 5'-AMP and NAD+ are not hydrolyzed [Methanocaldococcus jannaschii]; traces of activity with glucose 1-phosphate, no activity with 4-nitrophenyl phosphate and fructose 1,6-bisphosphate [Escherichia coli]; myo-inositol 1-phosphate + H2O -> myo-inositol + phosphate [Archaeoglobus fulgidus, Thermotoga maritima, Methanocaldococcus jannaschii, Thermotoga maritima TM1415, Archaeoglobus fulgidus AF2372]; myo-inositol 2-phosphate + H2O -> myo-inositol + phosphate (15% of the rate with inositol 1-phosphate) [Methanocaldococcus jannaschii]
KM: 0.038 mM for D-fructose 1,6-bisphosphate (85°C) [Methanocaldococcus jannaschii]; 0.07 mM for myo-inositol 1-phosphate (37°C) [Escherichia coli]; 0.091 mM for myo-inositol 1-phosphate (85°C) [Methanocaldococcus jannaschii]; 0.11 mM for myo-inositol 1-phosphate (85°C) [Archaeoglobus fulgidus]; 0.13 mM for myo-inositol 1-phosphate (95°C) [Thermotoga maritima]
kcat: 1.5 s-1 for myo-inositol 1-phosphate (50°C) [Methanocaldococcus jannaschii]; 2.5 s-1 for myo-inositol 1-phosphate (85°C) [Archaeoglobus fulgidus]; 2.7 s-1 for D-fructose 1,6-bisphosphate (50°C) [Methanocaldococcus jannaschii]; 2.7 s-1 for D-fructose 1,6-bisphosphate (85°C) [Archaeoglobus fulgidus]; 4.2 s-1 for myo-inositol 1-phosphate (85°C) [Methanocaldococcus jannaschii]; 6.5 s-1 for myo-inositol 1-phosphate (37°C) [Escherichia coli]; 7 s-1 for D-fructose 1,6-bisphosphate (85°C) [Methanocaldococcus jannaschii]; 207 s-1 for myo-inositol 1-phosphate (95°C) [Thermotoga maritima]; 268 s-1 for D-fructose 1,6-bisphosphate (95°C) [Thermotoga maritima]
Subunits: dimer [Archaeoglobus fulgidus]; dimer (crystal structure analysis) [Methanocaldococcus jannaschii]; monomer [Escherichia coli]; tetramer [Thermotoga maritima]
Crystal structure: hanging drop vapour diffusion method, best crystals in the presence of Zn2+ and phosphate [Methanocaldococcus jannaschii]
Cloning: expressed in Escherichia coli [Methanocaldococcus jannaschii]
Names used: archeal enzyme displays inositol monophosphatase as well as fructose 1,6-bisphosphatase activity [Methanocaldococcus jannaschii]

Stieglitz, K.A.; Seaton, B.A.; Head, J.F.; Stec, B.; Roberts, M.F. Unexpected similarity in regulation between an archaeal inositol monophosphatase/fructose bisphosphatase and chloroplast fructose bisphosphatase (2003), Protein Sci., 12, 760-767.
Organisms: Archaeoglobus fulgidus, Archaeoglobus fulgidus AF2372, Methanocaldococcus jannaschii, Methanocaldococcus jannaschii MJ0109
Natural substrates and products: myo-inositol 1-phosphate + H2O -> myo-inositol + phosphate [Methanocaldococcus jannaschii, Archaeoglobus fulgidus, Methanocaldococcus jannaschii MJ0109, Archaeoglobus fulgidus AF2372]
Substrates and products: 4-nitrophenyl phosphate + H2O -> 4-nitrophenol + phosphate [Archaeoglobus fulgidus, Archaeoglobus fulgidus AF2372]; D-fructose 1,6-bisphosphate + H2O -> D-fructose 6-phosphate + phosphate [Methanocaldococcus jannaschii, Archaeoglobus fulgidus, Methanocaldococcus jannaschii MJ0109, Archaeoglobus fulgidus AF2372]; archeal enzyme displays inositol monophosphatase as well as fructose 1,6-bisphosphatase activity [Archaeoglobus fulgidus, Archaeoglobus fulgidus AF2372]
Inhibitors (-): O2 (activity of the native enzyme but not the C150S mutant can be completely abolished with oxygen, reversible with thiol-containing compounds) [Archaeoglobus fulgidus]; thioredoxin (inhibits native enzyme but nut C150S mutant) [Archaeoglobus fulgidus]
KM: 3.8 mM for 4-nitrophenyl phosphate (native enzyme, pH 8.0, 80°C) [Archaeoglobus fulgidus]; 4.1 mM for 4-nitrophenyl phosphate (C150S mutant enzyme, pH 8.0, 80°C) [Archaeoglobus fulgidus]
Variants: C150S (insensitive toward inactivation with oxygen or thioredoxin, no effect on activity) [Archaeoglobus fulgidus]
Subunits: dimer (2 * 28000) [Archaeoglobus fulgidus]
Molecular weight: 28000 Da (2 * 28000) [Archaeoglobus fulgidus]
Cloning: expressed in Escherichia coli [Archaeoglobus fulgidus]
Names used: archeal enzyme displays inositol monophosphatase as well as fructose 1,6-bisphosphatase activity [Methanocaldococcus jannaschii]

Gill, R.; Mohammed, F.; Badyal, R.; Coates, L.; Erskine, P.; Thompson, D.; Cooper, J.; Gore, M.; Wood, S. High-resolution structure of myo-inositol monophosphatase, the putative target of lithium therapy (2005), Acta Crystallogr. Sect. D, 61, 545-555.
Organisms: Bos taurus
Protein: IMPA1 (P20456)
Reaction and mechanism: myo-inositol phosphate + H2O = myo-inositol + phosphate (the catalytic mechanism involves three Mg2+ ions, modeling of the reaction and the postreaction complex, active site structure, substrate binding structure, overview)
Natural substrates and products: the enzyme is the key enzyme of the phosphatidylinositol signalling pathway and the putative target of the mood-stabilizing drug lithium
Metals and ions: Mg2+ (dependent on, three Mg2+ are octahedrally coordinated at the active site of each of the two subunits involving residues E70, D90, I92, D93, and D220, detailed three-metal mechanism, overview)
Inhibitors (-): Li+ (binding structure, modelling of the lithium-inhibited enzyme-product complex)
Source tissue: brain
Subunits: dimer (structural comparison of subunits A and B, dimer interface structure, crystal structure, comparison to the structure of the human enzyme, overview)
Crystal structure: purified recombinant enzyme in complex with Mg2+, room temperature, hanging drop vapour diffusion method, 0.002 ml protein solution containing 20 mg/ml protein in 20 mm Tris-HCl, pH 7.5, and 20 mM MgCl2, is mixed with 0.002 ml reservoir solution containing 0.1 M sodium acetate, 0.1 M sodium HEPES, pH 8.5, and 15% PEG 4000, X-ray diffraction structure determination and analysis at 1.4 A resolution
Cloning: expression in Escherichia coli strain BL21(DE3)
Purification: recombinant enzyme from Escherichia coli strain BL21(DE3) by ion exchange chromatography, ammonium sulfate fractionation, and dialysis
Application: pharmacology (the enzyme is the putative target of lithium therapy)
Names used: myo-inositol monophosphatase

Gu, X.; Chen, M.; Shen, H.; Jiang, X.; Huang, Y.; Wang, H. Rv2131c gene product: an unconventional enzyme that is both inositol monophosphatase and fructose-1,6-bisphosphatase (2006), Biochem. Biophys. Res. Commun., 339, 897-904.
Organisms: Mycobacterium tuberculosis, Mycobacterium tuberculosis H37Rv
Protein: gene Rv2131c [Mycobacterium tuberculosis, Mycobacterium tuberculosis H37Rv]
Reaction and mechanism: myo-inositol phosphate + H2O = myo-inositol + phosphate (enzyme is both inositol monophosphatase and fructose-1,6-bisphosphatase) [Mycobacterium tuberculosis]
Substrates and products: D-myo-inositol 1-phosphate + H2O -> D-myo-inositol + phosphate [Mycobacterium tuberculosis, Mycobacterium tuberculosis H37Rv]; substrate specificity, enzyme is both inositol monophosphatase and fructose-1,6-bisphosphatase [Mycobacterium tuberculosis, Mycobacterium tuberculosis H37Rv]
Metals and ions: Mg2+ (dependent on) [Mycobacterium tuberculosis]; Mn2+ (can partially substitute for Mg2+) [Mycobacterium tuberculosis]; no activity wth Co2+, Ni2+, Cu2+, Zn2+, and Ca2+, no effect by Na+ and K+ [Mycobacterium tuberculosis]
Inhibitors (-): Li+ [Mycobacterium tuberculosis]
KM: 0.22 mM for D-myo-Inositol 1-phosphate (pH 9.3, 37°C, recombinant wild-type enzyme) [Mycobacterium tuberculosis]
Variants: D40N (site-sirected mutagenesis, nearly inactive mutant concerning both inositol monophosphatase and fructose-1,6-bisphosphatase activities) [Mycobacterium tuberculosis]; D94N (site-sirected mutagenesis, nearly inactive mutant concerning both inositol monophosphatase and fructose-1,6-bisphosphatase activities) [Mycobacterium tuberculosis]; L71A (site-sirected mutagenesis, no decrease in catalytic activity, but the mutant enzyme is 12fold more resistant to inhibition by Li+ compared to the wild-type enzyme) [Mycobacterium tuberculosis]
Subunits: dimer (2 * 32000, about, recombinant wild-type enzyme, SDS-PAGE) [Mycobacterium tuberculosis]
Molecular weight: 32000 Da (2 * 32000, about, recombinant wild-type enzyme, SDS-PAGE) [Mycobacterium tuberculosis]; 62500 Da (native PAGE, recombinant wild-type enzyme) [Mycobacterium tuberculosis]
pH optimum: 9.3 (assay at) [Mycobacterium tuberculosis]
Temperature optimum: 62 °C [Mycobacterium tuberculosis]
Thermal stability: 70 °C (2 min, loss of 95% activity) [Mycobacterium tuberculosis]
Cloning: gene Rv2131c, expression of soluble N-terminally His-tagged wild-type and mutant enzymes in Escherichia coli strain BL21(DE3) [Mycobacterium tuberculosis]
Purification: recombinant N-terminally His-tagged wild-type and mutant enzymes from Escherichia coli strain BL21(DE3) by nickel affinity chromatography [Mycobacterium tuberculosis]
Names used: IMPase [Mycobacterium tuberculosis]; IMPase/FBPase [Mycobacterium tuberculosis]; inositol monophosphatase [Mycobacterium tuberculosis]; inositol monophosphatase/fructose-1,6-bisphosphatase [Mycobacterium tuberculosis]

Wang, Y.K.; Morgan, A.; Stieglitz, K.; Stec, B.; Thompson, B.; Miller, S.J.; Roberts, M.F. The temperature dependence of the inositol monophosphatase Km correlates with accumulation of di-myo-inositol 1,1'-phosphate in Archaeoglobus fulgidus (2006), Biochemistry, 45, 3307-3314.
Organisms: Archaeoglobus fulgidus, Methanocaldococcus jannaschii, Thermotoga maritima
Protein: suhB (O30298) [Archaeoglobus fulgidus]
Reaction and mechanism: myo-inositol phosphate + H2O = myo-inositol + phosphate (the active site residues Tyr155, Glu175, Asp85, and Ser171 are required for the hydrogen bond network in the active site) [Archaeoglobus fulgidus]
Natural substrates and products: D-myo-inositol 1-phosphate + H2O -> D-myo-inositol + phosphate [Archaeoglobus fulgidus]; L-myo-inositol 1-phosphate + H2O -> L-myo-inositol + phosphate [Archaeoglobus fulgidus]; at temperatures above 80°C the organism accumulates di-myo-inositol 1,1'-phosphate as a compatible solute which is regulated by the temperature dependence of the substrate affinity [Archaeoglobus fulgidus]; the organism does not accumulate di-myo-inositol 1,1'-phosphate at temperatures above 80°C [Methanocaldococcus jannaschii]
Substrates and products: 3,5-dideoxy-D-myo-inositol 1-phosphate + H2O -> 3,5-dideoxy-D-myo-inositol + phosphate [Archaeoglobus fulgidus]; 3,5-dideoxy-L-myo-inositol 1-phosphate + H2O -> 3,5-dideoxy-L-myo-inositol + phosphate [Archaeoglobus fulgidus]; D-myo-inositol 1-phosphate + H2O -> D-myo-inositol + phosphate [Methanocaldococcus jannaschii, Thermotoga maritima]; L-myo-inositol 1-phosphate + H2O -> L-myo-inositol + phosphate [Methanocaldococcus jannaschii, Thermotoga maritima]; the enzyme also shows low fructose bisphosphatase activity [Archaeoglobus fulgidus]
Metals and ions: Mg2+ [Methanocaldococcus jannaschii, Thermotoga maritima]; Mg2+ (dependent on, involved in temeprature-dependent substrate affinity regulation) [Archaeoglobus fulgidus]
Activators (+): the enzyme is not upregulated upon thermal stress [Archaeoglobus fulgidus]
KM: analysis of temperature-dependence of the Km value of inositol 1-phosphate substrates, kinetic analysis [Methanocaldococcus jannaschii, Thermotoga maritima]; analysis of temperature-dependence of the Km value of inositol 1-phosphate substrates, the enzyme's fructose bisphosphatase activity is temperature independent between 55°C and 70°C, but fructose bisphosphate is not stable above 70°C [Archaeoglobus fulgidus]; 1.67 mM for L-myo-Inositol 1-phosphate (85°C) [Archaeoglobus fulgidus]; 13.2 mM for L-myo-Inositol 1-phosphate (75°C) [Archaeoglobus fulgidus]
kcat: for 3,5-dideoxy-L-myo-inositol 1-phosphate (pH 8.0, 85°C) [Archaeoglobus fulgidus]; values extrapolated from Arrhenius plot [Thermotoga maritima]; 2.49 s-1 for 3,5-dideoxy-D-myo-inositol 1-phosphate (pH 8.0, 85°C) [Archaeoglobus fulgidus]; 3.64 s-1 for L-myo-Inositol 1-phosphate (pH 8.0, 85°C) [Archaeoglobus fulgidus]; 4.32 s-1 for D-myo-Inositol 1-phosphate (pH 8.0, 85°C) [Archaeoglobus fulgidus]; 5.78 s-1 for 3,5-dideoxy-L-myo-inositol 1-phosphate (pH 8.0, 85°C) [Archaeoglobus fulgidus]; 7.72 s-1 for D-myo-Inositol 1-phosphate (pH 8.0, 85°C) [Methanocaldococcus jannaschii]; 7.92 s-1 for L-myo-Inositol 1-phosphate (pH 8.0, 85°C) [Methanocaldococcus jannaschii]; 16.6 s-1 for L-myo-Inositol 1-phosphate (pH 8.0, 85°C) [Thermotoga maritima]; 104 s-1 for D-myo-Inositol 1-phosphate (pH 8.0, 85°C) [Thermotoga maritima]
Variants: S171A (site-directed mutagenesis, mutation of an active site residue involved in hydrogen bonding, the mutant shows impaired Mg2+ binding, weak substrate binding at all temperatures, and no change in Km with increasing temperature in contrast to the wild-type enzyme) [Archaeoglobus fulgidus]; T174L (site-directed mutagenesis, mutation of an active site residue involved in hydrogen bonding, the mutant shows no change in Km with increasing temperature in contrast to the wild-type enzyme) [Archaeoglobus fulgidus]
Subunits: dimer [Methanocaldococcus jannaschii, Archaeoglobus fulgidus]; tetramer [Thermotoga maritima]
pH optimum: 8 (assay at) [Methanocaldococcus jannaschii, Thermotoga maritima, Archaeoglobus fulgidus]
Temperature optimum: 70 °C (assay at) [Methanocaldococcus jannaschii, Thermotoga maritima]; 85 °C (or above) [Archaeoglobus fulgidus]
Temperature range: 55-85 °C (the activity increases with increasing temperature, temperature profile) [Archaeoglobus fulgidus]
Cloning: expression in Escherichia coli strain BL21(DE3) [Methanocaldococcus jannaschii, Thermotoga maritima]; expression of wild-type and mutant enzymes in Escherichia coli strain BL21(DE3) [Archaeoglobus fulgidus]
Purification: recombinant enzyme from Escherichia coli strain BL21(DE3) by heat treatment at 85°C and QFF resin chromatography [Methanocaldococcus jannaschii, Thermotoga maritima]; recombinant wild-type and mutant enzymes from Escherichia coli strain BL21(DE3) by heat treatment at 85°C and QFF resin chromatography [Archaeoglobus fulgidus]
Names used: IMPase [Methanocaldococcus jannaschii, Thermotoga maritima, Archaeoglobus fulgidus]; inositol monophosphatase [Methanocaldococcus jannaschii, Thermotoga maritima, Archaeoglobus fulgidus]

Morgan, A.J.; Wang, Y.K.; Roberts, M.F.; Miller, S.J. Chemistry and biology of deoxy-myo-inositol phosphates: stereospecificity of substrate interactions within an archaeal and a bacterial IMPase (2004), J. Am. Chem. Soc., 126, 15370-15371.
Organisms: Archaeoglobus fulgidus, Escherichia coli
Protein: gene suhB [Escherichia coli]
Reaction and mechanism: myo-inositol phosphate + H2O = myo-inositol + phosphate (catalytic mechanism and stereospecificity) [Escherichia coli, Archaeoglobus fulgidus]
Substrates and products: 3,5-dideoxy-D-myo-inositol 1-phosphate + H2O -> 3,5-dideoxy-D-myo-inositol + phosphate [Escherichia coli, Archaeoglobus fulgidus]; 3,5-dideoxy-L-myo-inositol 1-phosphate + H2O -> 3,5-dideoxy-L-myo-inositol + phosphate [Escherichia coli, Archaeoglobus fulgidus]; 3-deoxy-D-myo-inositol 1-phosphate + H2O -> 3-deoxy-D-myo-inositol + phosphate [Escherichia coli, Archaeoglobus fulgidus]; 3-deoxy-L-myo-inositol 1-phosphate + H2O -> 3-deoxy-L-myo-inositol + phosphate [Escherichia coli, Archaeoglobus fulgidus]; D-myo-inositol 1-phosphate + H2O -> D-myo-inositol + phosphate [Escherichia coli]; D-myo-inositol 1-phosphate + H2O -> D-myo-inositol + phosphate (substrate binding structure, interactions sites with the enzyme involving Tyr155 and Ala172) [Archaeoglobus fulgidus]; D-myo-inositol 3-phosphate + H2O -> D-myo-inositol + phosphate [Escherichia coli, Archaeoglobus fulgidus]; L-myo-inositol 1-phosphate + H2O -> L-myo-inositol + phosphate [Escherichia coli, Archaeoglobus fulgidus]
Metals and ions: Mg2+ (dependent on) [Escherichia coli, Archaeoglobus fulgidus]
Inhibitors (-): Ca2+ [Archaeoglobus fulgidus, Escherichia coli]
KM: reaction kinetics [Escherichia coli, Archaeoglobus fulgidus]; 0.047 mM for 3-deoxy-D-myo-inositol 1-phosphate (pH 8.0, 37°C) [Escherichia coli]; 0.051 mM for 3,5-dideoxy-D-myo-inositol 1-phosphate (pH 8.0, 37°C) [Escherichia coli]; 0.061 mM for L-myo-Inositol 1-phosphate (pH 8.0, 37°C) [Escherichia coli]; 0.061 mM for D-myo-inositol 3-phosphate (pH 8.0, 37°C) [Escherichia coli]; 0.068 mM for D-myo-Inositol 1-phosphate (pH 8.0, 37°C) [Escherichia coli]; 0.1 mM for 3,5-dideoxy-L-myo-inositol 1-phosphate (pH 8.0, 37°C) [Escherichia coli]; 0.11 mM for D-myo-Inositol 1-phosphate (pH 8.0, 85°C) [Archaeoglobus fulgidus]; 0.16 mM for 3,5-dideoxy-D-myo-inositol 1-phosphate (pH 8.0, 85°C) [Archaeoglobus fulgidus]; 0.2 mM for 3-deoxy-L-myo-inositol 1-phosphate (pH 8.0, 37°C) [Escherichia coli]; 0.23 mM for 3-deoxy-D-myo-inositol 1-phosphate (pH 8.0, 85°C) [Archaeoglobus fulgidus]; 1.7 mM for L-myo-Inositol 1-phosphate (pH 8.0, 85°C) [Archaeoglobus fulgidus]; 1.7 mM for D-myo-inositol 3-phosphate (pH 8.0, 85°C) [Archaeoglobus fulgidus]; 2.3 mM for 3-deoxy-L-myo-inositol 1-phosphate (pH 8.0, 85°C) [Archaeoglobus fulgidus]; 4.9 mM for 3,5-dideoxy-L-myo-inositol 1-phosphate (pH 8.0, 85°C) [Archaeoglobus fulgidus]
kcat: 1.4 s-1 for L-myo-Inositol 1-phosphate (pH 8.0, 37°C) [Escherichia coli]; 1.4 s-1 for D-myo-inositol 3-phosphate (pH 8.0, 37°C) [Escherichia coli]; 2.5 s-1 for 3,5-dideoxy-D-myo-inositol 1-phosphate (pH 8.0, 85°C) [Archaeoglobus fulgidus]; 3.2 s-1 for 3-deoxy-L-myo-inositol 1-phosphate (pH 8.0, 85°C) [Archaeoglobus fulgidus]; 3.3 s-1 for D-myo-Inositol 1-phosphate (pH 8.0, 85°C) [Archaeoglobus fulgidus]; 3.6 s-1 for L-myo-Inositol 1-phosphate (pH 8.0, 85°C) [Archaeoglobus fulgidus]; 3.6 s-1 for D-myo-inositol 3-phosphate (pH 8.0, 85°C) [Archaeoglobus fulgidus]; 3.9 s-1 for 3-deoxy-D-myo-inositol 1-phosphate (pH 8.0, 85°C) [Archaeoglobus fulgidus]; 4 s-1 for 3,5-dideoxy-D-myo-inositol 1-phosphate (pH 8.0, 37°C) [Escherichia coli]; 4.4 s-1 for D-myo-Inositol 1-phosphate (pH 8.0, 37°C) [Escherichia coli]; 4.4 s-1 for 3,5-dideoxy-L-myo-inositol 1-phosphate (pH 8.0, 37°C) [Escherichia coli]; 4.4 s-1 for 3-deoxy-D-myo-inositol 1-phosphate (pH 8.0, 37°C) [Escherichia coli]; 5.6 s-1 for 3-deoxy-L-myo-inositol 1-phosphate (pH 8.0, 37°C) [Escherichia coli]; 5.8 s-1 for 3,5-dideoxy-L-myo-inositol 1-phosphate (pH 8.0, 85°C) [Archaeoglobus fulgidus]
pH optimum: 8 (assay at) [Escherichia coli, Archaeoglobus fulgidus]
Temperature optimum: 37 °C (assay at) [Escherichia coli]; 85 °C (assay at) [Archaeoglobus fulgidus]
Names used: IMPase [Escherichia coli, Archaeoglobus fulgidus]; IMPase/FBPase [Archaeoglobus fulgidus]; SuhB [Escherichia coli]